# 3,5-dioxohexanoate:acetyl-CoA acetone transferase
KEGG ortholog K27838
EC: 2.3.1.319
